# METAP1
Organism: Homo sapiens
Identifier: P53582
Protein name: Methionine aminopeptidase 1

Regulation collected from pathway and interaction resources:
MYC (Myc proto-oncogene protein) activates METAP1 [SPIKE; PMID 17093053]
AR (Androgen receptor) regulates transcription of METAP1 [HTRIdb; PMID 20610535]
FOXP3 (Forkhead box protein P3) regulates transcription of METAP1 [HTRIdb; PMID 20554955]
Binding partners, no direction known: ZNG1A [HINT, SPIKE; PMID 17353931, 33961781, 17145710]; ZRANB1 [HuRI, IntAct; PMID 32296183]

Intercellular roles and location: intracellular, receptor